MNXR179349: GTP-CYCLOHYDRO-II-RXN

Reaction: GTP = 2,5-diamino-6-hydroxy-4-(5-phosphoribosylamino)-pyrimidine + diphosphate + formate
Not balanced or not checked.

The same reaction in each source database:
- ModelSEED rxn30691 (GTP-CYCLOHYDRO-II-RXN; reac_402): GTP = PPi + Formate + 2,5-Diamino-6-(5'-phosphoribosylamino)-4-pyrimidineone
